Glycerophospholipid metabolism in Dehalococcoides mccartyi (strain ATCC BAA-2100 / JCM 16839 / KCTC 5957 / BAV1)

Class: Membrane lipid metabolism

Member: Glycerol-3-phosphate dehydrogenase [NAD(P)+], gene gpsA (DehaBAV1_1206), UniProt A5FPU2, EC 1.1.1.94
  dihydroxyacetone phosphate + NADH + H(+) => sn-glycerol 3-phosphate + NAD(+) [RHEA:11092]
  dihydroxyacetone phosphate + NADPH + H(+) => sn-glycerol 3-phosphate + NADP(+) [RHEA:11096]
  Location: Cytoplasm
  Evidence for the pathway: by sequence model
